OR2A1 (olfactory receptor, family 2, subfamily A, member 1)
Signalling relations curated in SPIKE. Organism: Homo sapiens.

Member of: Olfactory receptors-F2 (family)